Reaction: D-glucarate = 2-dehydro-3-deoxy-D-glucarate + H2O
Mass and charge balanced.
Compounds:
- D-glucarate (MNXM1107695; chebi:30612), C6H8O8, charge -2, SMILES O=C([O-])[C@@H](O)[C@@H](O)[C@H](O)[C@@H](O)C(=O)[O-]
- 2-dehydro-3-deoxy-D-glucarate (MNXM2923; chebi:58098), C6H6O7, charge -2, SMILES O=C([O-])C(=O)C[C@H](O)[C@H](O)C(=O)[O-]
- H2O (WATER; mnx:WATER), H2O, charge 0, SMILES [H]O[H]

The same reaction in each source database:
- KEGG: D-Glucarate <=> 2-Dehydro-3-deoxy-D-glucarate + H2O
- ModelSEED: D-Glucarate = H2O + 2-Dehydro-3-deoxy-D-glucarate
- ModelSEED: Glucarate = H2O + 2-Dehydro-3-deoxy-D-glucarate

Names: D-glucarate hydro-lyase; R08056; glucarate dehydratase
EC numbers: 4.2.1.40 (glucarate dehydratase)
Source identifiers: KEGG R08056, ModelSEED rxn07845, ModelSEED rxn39884
MetaNetX MNXR150129
